Recon3D: Transport, extracellular (part 15 of 15)
Organism: Homo sapiens
2651 reactions and 291 genes.

2513. N-acetylneuraminate proton symport
   N-Acetylneuraminate [extracellular space] + H+ [extracellular space] -> N-Acetylneuraminate [cytosol] + H+ [cytosol]

2514. N-Acetylneuraminate Export
   N-Acetylneuraminate [cytosol] -> N-Acetylneuraminate [extracellular space]

2515. Transport of 1-Alkyl 2-Acteylglycerol 3-Phosphocholine
   ATP [cytosol] + H2O [cytosol] + 1-alkyl 2-acteylglycerol 3-phosphocholine (homo sapiens) [cytosol] -> ADP [cytosol] + H+ [cytosol] + 1-alkyl 2-acteylglycerol 3-phosphocholine (homo sapiens) [extracellular space] + Phosphate [cytosol]
   Genes: ABCB4 or ABCA1 or ATP8B1 or ATP8B2 or ATP10A

2516. 1-Alkyl 2-Acteylglycerol 3-Phosphocholine Transport, Vescicular
   1-alkyl 2-acteylglycerol 3-phosphocholine (homo sapiens) [extracellular space] -> 1-alkyl 2-acteylglycerol 3-phosphocholine (homo sapiens) [cytosol]

2517. Transport of 1-Docosahexenoylglycerophosphocholine (Delta 4, 7, 10, 13, 16, 19), Sn1-Lpc (22:6)
   ATP [cytosol] + H2O [cytosol] + 1-Docosahexenoylglycerophosphocholine (Delta 4, 7, 10, 13, 16, 19), Sn1-Lpc (22:6) [cytosol] -> ADP [cytosol] + H+ [cytosol] + 1-Docosahexenoylglycerophosphocholine (Delta 4, 7, 10, 13, 16, 19), Sn1-Lpc (22:6) [extracellular space] + Phosphate [cytosol]
   Genes: ABCB4 or ABCA1 or ATP8B1 or ATP8B2 or ATP10A

2518. Transport of 1-Docosahexenoylglycerophosphocholine (Delta 4, 7, 10, 13, 16, 19), Sn1-Lpc (22:6), Vescicular
   1-Docosahexenoylglycerophosphocholine (Delta 4, 7, 10, 13, 16, 19), Sn1-Lpc (22:6) [extracellular space] -> 1-Docosahexenoylglycerophosphocholine (Delta 4, 7, 10, 13, 16, 19), Sn1-Lpc (22:6) [cytosol]

2519. Transport of 2-Linoleoylglycerophosphocholine
   ATP [cytosol] + H2O [cytosol] + 2-Linoleoylglycerophosphocholine [cytosol] -> ADP [cytosol] + H+ [cytosol] + 2-Linoleoylglycerophosphocholine [extracellular space] + Phosphate [cytosol]
   Genes: ABCB4 or ABCA1 or ATP8B1 or ATP8B2 or ATP10A

2520. Transport of 2-Linoleoylglycerophosphocholine, Vescicular
   2-Linoleoylglycerophosphocholine [extracellular space] -> 2-Linoleoylglycerophosphocholine [cytosol]

2521. Transport of 2-Oleoylglycerophosphocholine
   ATP [cytosol] + H2O [cytosol] + 2-Oleoylglycerophosphocholine [cytosol] -> ADP [cytosol] + H+ [cytosol] + 2-Oleoylglycerophosphocholine [extracellular space] + Phosphate [cytosol]
   Genes: ABCB4 or ABCA1 or ATP8B1 or ATP8B2 or ATP10A

2522. Transport of 2-Oleoylglycerophosphocholine, Vescicular
   2-Oleoylglycerophosphocholine [extracellular space] -> 2-Oleoylglycerophosphocholine [cytosol]

2523. Transport of 2-Stearoylglycerophosphocholine
   ATP [cytosol] + H2O [cytosol] + 2-Stearoylglycerophosphocholine [cytosol] -> ADP [cytosol] + H+ [cytosol] + 2-Stearoylglycerophosphocholine [extracellular space] + Phosphate [cytosol]
   Genes: ABCB4 or ABCA1 or ATP8B1 or ATP8B2 or ATP10A

2524. Transport of 2-Stearoylglycerophosphocholine, Vescicular
   2-Stearoylglycerophosphocholine [extracellular space] -> 2-Stearoylglycerophosphocholine [cytosol]

2525. Transport of 1-Docosahexaenoylglycerophosphocholine
   ATP [cytosol] + H2O [cytosol] + 1-Docosahexaenoylglycerophosphocholine [cytosol] -> ADP [cytosol] + H+ [cytosol] + 1-Docosahexaenoylglycerophosphocholine [extracellular space] + Phosphate [cytosol]
   Genes: ABCB4 or ABCA1 or ATP8B1 or ATP8B2 or ATP10A

2526. Transport of 1-Docosahexaenoylglycerophosphocholine, Vescicular
   1-Docosahexaenoylglycerophosphocholine [extracellular space] -> 1-Docosahexaenoylglycerophosphocholine [cytosol]

2527. Transport of 1-Eicosadienoylglycerophosphocholine (Delta 11, 14)
   ATP [cytosol] + H2O [cytosol] + 1-Eicosadienoylglycerophosphocholine (Delta 11,14) [cytosol] -> ADP [cytosol] + H+ [cytosol] + 1-Eicosadienoylglycerophosphocholine (Delta 11,14) [extracellular space] + Phosphate [cytosol]
   Genes: ABCB4 or ABCA1 or ATP8B1 or ATP8B2 or ATP10A

2528. Transport of 1-Eicosadienoylglycerophosphocholine (Delta 11, 14), Vescicular
   1-Eicosadienoylglycerophosphocholine (Delta 11,14) [extracellular space] -> 1-Eicosadienoylglycerophosphocholine (Delta 11,14) [cytosol]

2529. Transport of 1-Eicosatrienoylglycerophosphocholine (Delta 11, 14, 17)
   ATP [cytosol] + H2O [cytosol] + 1-Eicosatrienoylglycerophosphocholine (Delta 11, 14, 17) [cytosol] -> ADP [cytosol] + H+ [cytosol] + 1-Eicosatrienoylglycerophosphocholine (Delta 11, 14, 17) [extracellular space] + Phosphate [cytosol]
   Genes: ABCB4 or ABCA1 or ATP8B1 or ATP8B2 or ATP10A

2530. Transport of 1-Eicosatrienoylglycerophosphocholine (Delta 11, 14, 17), Vescicular
   1-Eicosatrienoylglycerophosphocholine (Delta 11, 14, 17) [extracellular space] -> 1-Eicosatrienoylglycerophosphocholine (Delta 11, 14, 17) [cytosol]

2531. Transport of 1-Linoleoylglycerophosphocholine (Delta 9, 12)
   ATP [cytosol] + H2O [cytosol] + 1-Linoleoylglycerophosphocholine (Delta 9,12) [cytosol] -> ADP [cytosol] + H+ [cytosol] + 1-Linoleoylglycerophosphocholine (Delta 9,12) [extracellular space] + Phosphate [cytosol]
   Genes: ABCB4 or ABCA1 or ATP8B1 or ATP8B2 or ATP10A

2532. Transport of 1-Linoleoylglycerophosphocholine (Delta 9, 12), Vescicular
   1-Linoleoylglycerophosphocholine (Delta 9,12) [extracellular space] -> 1-Linoleoylglycerophosphocholine (Delta 9,12) [cytosol]

2533. Transport of 1-Octadeca-Trienoylglycerophosphocholine, Sn1-Lpc (18:3, Delta 9, 12, 15)
   ATP [cytosol] + H2O [cytosol] + 1-Octadeca-Trienoylglycerophosphocholine, Sn1-Lpc (18:3, Delta 9, 12, 15) [cytosol] -> ADP [cytosol] + H+ [cytosol] + 1-Octadeca-Trienoylglycerophosphocholine, Sn1-Lpc (18:3, Delta 9, 12, 15) [extracellular space] + Phosphate [cytosol]
   Genes: ABCB4 or ABCA1 or ATP8B1 or ATP8B2 or ATP10A

2534. Transport of 1-Octadeca-Trienoylglycerophosphocholine, Sn1-Lpc (18:3, Delta 9, 12, 15), Vescicular
   1-Octadeca-Trienoylglycerophosphocholine, Sn1-Lpc (18:3, Delta 9, 12, 15) [extracellular space] -> 1-Octadeca-Trienoylglycerophosphocholine, Sn1-Lpc (18:3, Delta 9, 12, 15) [cytosol]

2535. Transport of 1-Dihomo-Linolenoylglycerophosphocholine (20:3, Delta 8, 11, 14), Lysopc A C20:3
   ATP [cytosol] + H2O [cytosol] + 1-Dihomo-Linolenoylglycerophosphocholine (20:3, Delta 8, 11, 14), Lysopc A C20:3 [cytosol] -> ADP [cytosol] + H+ [cytosol] + 1-Dihomo-Linolenoylglycerophosphocholine (20:3, Delta 8, 11, 14), Lysopc A C20:3 [extracellular space] + Phosphate [cytosol]
   Genes: ABCB4 or ABCA1 or ATP8B1 or ATP8B2 or ATP10A

2536. Transport of 1-Dihomo-Linolenoylglycerophosphocholine (20:3, Delta 8, 11, 14), Lysopc A C20:3, Vescicular
   1-Dihomo-Linolenoylglycerophosphocholine (20:3, Delta 8, 11, 14), Lysopc A C20:3 [extracellular space] -> 1-Dihomo-Linolenoylglycerophosphocholine (20:3, Delta 8, 11, 14), Lysopc A C20:3 [cytosol]

2537. Transport of 1-Docosatetraenoylglycerophosphocholine (Delta 7, 10, 13, 16), Sn1-Lpc (22:4)
   ATP [cytosol] + H2O [cytosol] + 1-Docosatetraenoylglycerophosphocholine (Delta 7, 10, 13, 16), Sn1-Lpc (22:4) [cytosol] -> ADP [cytosol] + H+ [cytosol] + 1-Docosatetraenoylglycerophosphocholine (Delta 7, 10, 13, 16), Sn1-Lpc (22:4) [extracellular space] + Phosphate [cytosol]
   Genes: ABCB4 or ABCA1 or ATP8B1 or ATP8B2 or ATP10A

2538. Transport of 1-Docosatetraenoylglycerophosphocholine (Delta 7, 10, 13, 16), Sn1-Lpc (22:4), Vescicular
   1-Docosatetraenoylglycerophosphocholine (Delta 7, 10, 13, 16), Sn1-Lpc (22:4) [extracellular space] -> 1-Docosatetraenoylglycerophosphocholine (Delta 7, 10, 13, 16), Sn1-Lpc (22:4) [cytosol]

2539. Transport of 1-Docosapentenoylglycerophosphocholine (Delta 7, 10, 13, 16, 19), Sn1-Lpc (22:5)-W3
   ATP [cytosol] + H2O [cytosol] + 1-Docosapentenoylglycerophosphocholine (Delta 7, 10, 13, 16, 19), Sn1-Lpc (22:5)-W3 [cytosol] -> ADP [cytosol] + H+ [cytosol] + 1-Docosapentenoylglycerophosphocholine (Delta 7, 10, 13, 16, 19), Sn1-Lpc (22:5)-W3 [extracellular space] + Phosphate [cytosol]
   Genes: ABCB4 or ABCA1 or ATP8B1 or ATP8B2 or ATP10A

2540. Transport of 1-Docosapentenoylglycerophosphocholine (Delta 7, 10, 13, 16, 19), Sn1-Lpc (22:5)-W3, Vescicular
   1-Docosapentenoylglycerophosphocholine (Delta 7, 10, 13, 16, 19), Sn1-Lpc (22:5)-W3 [extracellular space] -> 1-Docosapentenoylglycerophosphocholine (Delta 7, 10, 13, 16, 19), Sn1-Lpc (22:5)-W3 [cytosol]

2541. Transport of 1-Docosapentenoylglycerophosphocholine (Delta 4, 7, 10, 13, 16), Sn1-Lpc (22:5)-W6
   ATP [cytosol] + H2O [cytosol] + 1-Docosapentenoylglycerophosphocholine (Delta 4, 7, 10, 13, 16), Sn1-Lpc (22:5)-W6 [cytosol] -> ADP [cytosol] + H+ [cytosol] + 1-Docosapentenoylglycerophosphocholine (Delta 4, 7, 10, 13, 16), Sn1-Lpc (22:5)-W6 [extracellular space] + Phosphate [cytosol]
   Genes: ABCB4 or ABCA1 or ATP8B1 or ATP8B2 or ATP10A

2542. Transport of 1-Docosapentenoylglycerophosphocholine (Delta 4, 7, 10, 13, 16), Sn1-Lpc (22:5)-W6, Vescicular
   1-Docosapentenoylglycerophosphocholine (Delta 4, 7, 10, 13, 16), Sn1-Lpc (22:5)-W6 [extracellular space] -> 1-Docosapentenoylglycerophosphocholine (Delta 4, 7, 10, 13, 16), Sn1-Lpc (22:5)-W6 [cytosol]

2543. Transport of 1-Oleoylglycerophosphocholine (Delta 9)
   ATP [cytosol] + H2O [cytosol] + 1-Oleoylglycerophosphocholine (Delta 9) [cytosol] -> ADP [cytosol] + H+ [cytosol] + 1-Oleoylglycerophosphocholine (Delta 9) [extracellular space] + Phosphate [cytosol]
   Genes: ABCB4 or ABCA1 or ATP8B1 or ATP8B2 or ATP10A

2544. Transport of 1-Oleoylglycerophosphocholine (Delta 9), Vescicular
   1-Oleoylglycerophosphocholine (Delta 9) [extracellular space] -> 1-Oleoylglycerophosphocholine (Delta 9) [cytosol]

2545. Transport of 1-Palmitoleoylglycerophosphocholine (Delta 9)
   ATP [cytosol] + H2O [cytosol] + 1-Palmitoleoylglycerophosphocholine (Delta 9) [cytosol] -> ADP [cytosol] + H+ [cytosol] + 1-Palmitoleoylglycerophosphocholine (Delta 9) [extracellular space] + Phosphate [cytosol]
   Genes: ABCB4 or ABCA1 or ATP8B1 or ATP8B2 or ATP10A

2546. Transport of 1-Palmitoleoylglycerophosphocholine (Delta 9), Vescicular
   1-Palmitoleoylglycerophosphocholine (Delta 9) [extracellular space] -> 1-Palmitoleoylglycerophosphocholine (Delta 9) [cytosol]

2547. Transport of 1-Myristoylglycerophosphoethanolamine (C14:0 Pe)
   ATP [cytosol] + H2O [cytosol] + 1-Myristoylglycerophosphoethanolamine (C14:0 Pe) [cytosol] -> ADP [cytosol] + H+ [cytosol] + 1-Myristoylglycerophosphoethanolamine (C14:0 Pe) [extracellular space] + Phosphate [cytosol]
   Genes: ATP11A or ATP11C

2548. Transport of 1-Myristoylglycerophosphoethanolamine (C14:0 Pe), Vescicular
   1-Myristoylglycerophosphoethanolamine (C14:0 Pe) [extracellular space] -> 1-Myristoylglycerophosphoethanolamine (C14:0 Pe) [cytosol]

2549. 1-Alkyl 2-Acylglycerol 3-Phosphocholine Transport
   1-alkyl 2-lysoglycerol 3-phosphocholine [cytosol] + ATP [cytosol] + H2O [cytosol] -> ADP [cytosol] + 1-alkyl 2-lysoglycerol 3-phosphocholine [extracellular space] + H+ [cytosol] + Phosphate [cytosol]
   Genes: ABCB4 or ABCA1 or ATP8B1 or ATP8B2 or ATP10A

2550. 1-Alkyl 2-Acylglycerol 3-Phosphocholine Transport, Vescicular
   1-alkyl 2-lysoglycerol 3-phosphocholine [extracellular space] -> 1-alkyl 2-lysoglycerol 3-phosphocholine [cytosol]

2551. Transport of 1-Hexadecenoylglycerophosphoethanolamine (C16:1 Pe, Delta 9)
   ATP [cytosol] + H2O [cytosol] + 1-Hexadecenoylglycerophosphoethanolamine (C16:1 Pe, Delta 9) [cytosol] -> ADP [cytosol] + H+ [cytosol] + 1-Hexadecenoylglycerophosphoethanolamine (C16:1 Pe, Delta 9) [extracellular space] + Phosphate [cytosol]
   Genes: ATP11A or ATP11C

2552. Transport of 1-Hexadecenoylglycerophosphoethanolamine (C16:1 Pe, Delta 9), Vescicular
   1-Hexadecenoylglycerophosphoethanolamine (C16:1 Pe, Delta 9) [extracellular space] -> 1-Hexadecenoylglycerophosphoethanolamine (C16:1 Pe, Delta 9) [cytosol]

2553. Transport of 1-Heptadecanoylglycerophosphoethanolamine (C17:0 Pe)
   ATP [cytosol] + H2O [cytosol] + 1-Heptadecanoylglycerophosphoethanolamine (C17:0 Pe) [cytosol] -> ADP [cytosol] + H+ [cytosol] + 1-Heptadecanoylglycerophosphoethanolamine (C17:0 Pe) [extracellular space] + Phosphate [cytosol]
   Genes: ATP11A or ATP11C

2554. Transport of 1-Heptadecanoylglycerophosphoethanolamine (C17:0 Pe), Vescicular
   1-Heptadecanoylglycerophosphoethanolamine (C17:0 Pe) [extracellular space] -> 1-Heptadecanoylglycerophosphoethanolamine (C17:0 Pe) [cytosol]

2555. 1-Eicosatrienoylglycerophosphoethanolamine (Delta 11, 14, 17), Lpe (20:3)
   ATP [cytosol] + H2O [cytosol] + 1-Eicosatrienoylglycerophosphoethanolamine (Delta 11, 14, 17), Lpe (20:3) [cytosol] -> ADP [cytosol] + H+ [cytosol] + 1-Eicosatrienoylglycerophosphoethanolamine (Delta 11, 14, 17), Lpe (20:3) [extracellular space] + Phosphate [cytosol]
   Genes: ATP11A or ATP11C

2556. 1-Eicosatrienoylglycerophosphoethanolamine (Delta 11, 14, 17), Lpe (20:3), Vescicular
   1-Eicosatrienoylglycerophosphoethanolamine (Delta 11, 14, 17), Lpe (20:3) [extracellular space] -> 1-Eicosatrienoylglycerophosphoethanolamine (Delta 11, 14, 17), Lpe (20:3) [cytosol]

2557. Transport of 2-Linoleoylglycerophosphoethanolamine
   ATP [cytosol] + H2O [cytosol] + 2-Linoleoylglycerophosphoethanolamine [cytosol] -> ADP [cytosol] + H+ [cytosol] + 2-Linoleoylglycerophosphoethanolamine [extracellular space] + Phosphate [cytosol]
   Genes: ATP11A or ATP11C

2558. Transport of 2-Linoleoylglycerophosphoethanolamine, Vescicular
   2-Linoleoylglycerophosphoethanolamine [extracellular space] -> 2-Linoleoylglycerophosphoethanolamine [cytosol]

2559. Transport of 1-Arachidonoyl-Sn-Glycero-3-Phosphoethanolamine
   ATP [cytosol] + H2O [cytosol] + 1-Arachidonoyl-Sn-Glycero-3-Phosphoethanolamine [cytosol] -> ADP [cytosol] + H+ [cytosol] + 1-Arachidonoyl-Sn-Glycero-3-Phosphoethanolamine [extracellular space] + Phosphate [cytosol]
   Genes: ATP11A or ATP11C

2560. Transport of 1-Arachidonoyl-Sn-Glycero-3-Phosphoethanolamine, Vescicular
   1-Arachidonoyl-Sn-Glycero-3-Phosphoethanolamine [extracellular space] -> 1-Arachidonoyl-Sn-Glycero-3-Phosphoethanolamine [cytosol]

2561. Transport of 1-Linoleoylglycerophosphoethanolamine (Delta 9, 12)
   ATP [cytosol] + H2O [cytosol] + 1-Linoleoylglycerophosphoethanolamine (Delta 9,12) [cytosol] -> ADP [cytosol] + H+ [cytosol] + 1-Linoleoylglycerophosphoethanolamine (Delta 9,12) [extracellular space] + Phosphate [cytosol]
   Genes: ATP11A or ATP11C

2562. Transport of 1-Linoleoylglycerophosphoethanolamine (Delta 9, 12), Vescicular
   1-Linoleoylglycerophosphoethanolamine (Delta 9,12) [extracellular space] -> 1-Linoleoylglycerophosphoethanolamine (Delta 9,12) [cytosol]

2563. Transport of 1-Palmitoylglycerophosphocholine
   ATP [cytosol] + H2O [cytosol] + 1-Palmitoylglycerophosphocholine [cytosol] -> ADP [cytosol] + H+ [cytosol] + 1-Palmitoylglycerophosphocholine [extracellular space] + Phosphate [cytosol]
   Genes: ABCB4 or ABCA1 or ATP8B1 or ATP8B2 or ATP10A

2564. Transport of 1-Palmitoylglycerophosphocholine, Vescicular
   1-Palmitoylglycerophosphocholine [extracellular space] -> 1-Palmitoylglycerophosphocholine [cytosol]

2565. Transport of 1-Stearoylglycerophosphoethanolamine
   ATP [cytosol] + H2O [cytosol] + 1-Stearoylglycerophosphoethanolamine [cytosol] -> ADP [cytosol] + H+ [cytosol] + 1-Stearoylglycerophosphoethanolamine [extracellular space] + Phosphate [cytosol]
   Genes: ATP11A or ATP11C

2566. Transport of 1-Stearoylglycerophosphoethanolamine, Vescicular
   1-Stearoylglycerophosphoethanolamine [extracellular space] -> 1-Stearoylglycerophosphoethanolamine [cytosol]

2567. Transport of 1-Heptadecanoylglycerophosphocholine, Vescicular
   1-Heptadecanoylglycerophosphocholine [extracellular space] -> 1-Heptadecanoylglycerophosphocholine [cytosol]

2568. Transport of 1-Heptadecanoylglycerophosphocholine
   ATP [cytosol] + H2O [cytosol] + 1-Heptadecanoylglycerophosphocholine [cytosol] -> ADP [cytosol] + H+ [cytosol] + 1-Heptadecanoylglycerophosphocholine [extracellular space] + Phosphate [cytosol]
   Genes: ABCB4 or ABCA1 or ATP8B1 or ATP8B2 or ATP10A

2569. Transport of 1-Pentadecanoylglycerophosphocholine, Sn1-Lpc (15:0), Vescicular
   1-Pentadecanoylglycerophosphocholine, Sn1-Lpc (15:0) [extracellular space] -> 1-Pentadecanoylglycerophosphocholine, Sn1-Lpc (15:0) [cytosol]

2570. Transport of 1-Pentadecanoylglycerophosphocholine, Sn1-Lpc (15:0)
   ATP [cytosol] + H2O [cytosol] + 1-Pentadecanoylglycerophosphocholine, Sn1-Lpc (15:0) [cytosol] -> ADP [cytosol] + H+ [cytosol] + 1-Pentadecanoylglycerophosphocholine, Sn1-Lpc (15:0) [extracellular space] + Phosphate [cytosol]
   Genes: ABCB4 or ABCA1 or ATP8B1 or ATP8B2 or ATP10A

2571. Transport of 1-Octadeca-Trienoylglycerophosphocholine, Sn1-Lpc (18:3, Delta 6, 9, 12), Vescicular
   1-Octadeca-Trienoylglycerophosphocholine, Sn1-Lpc (18:3, Delta 6, 9, 12) [extracellular space] -> 1-Octadeca-Trienoylglycerophosphocholine, Sn1-Lpc (18:3, Delta 6, 9, 12) [cytosol]

2572. Transport of 1-Octadeca-Trienoylglycerophosphocholine, Sn1-Lpc (18:3, Delta 6, 9, 12)
   ATP [cytosol] + H2O [cytosol] + 1-Octadeca-Trienoylglycerophosphocholine, Sn1-Lpc (18:3, Delta 6, 9, 12) [cytosol] -> ADP [cytosol] + H+ [cytosol] + 1-Octadeca-Trienoylglycerophosphocholine, Sn1-Lpc (18:3, Delta 6, 9, 12) [extracellular space] + Phosphate [cytosol]
   Genes: ABCB4 or ABCA1 or ATP8B1 or ATP8B2 or ATP10A

2573. Transport of 1-Eicosenoylglycerophosphocholine (Delta 11) , Sn1-Lpc (20:1), Vescicular
   1-Eicosenoylglycerophosphocholine (Delta 11) ,Sn1-Lpc (20:1) [extracellular space] -> 1-Eicosenoylglycerophosphocholine (Delta 11) ,Sn1-Lpc (20:1) [cytosol]

2574. Transport of 1-Eicosenoylglycerophosphocholine (Delta 11) , Sn1-Lpc (20:1)
   ATP [cytosol] + H2O [cytosol] + 1-Eicosenoylglycerophosphocholine (Delta 11) ,Sn1-Lpc (20:1) [cytosol] -> ADP [cytosol] + H+ [cytosol] + 1-Eicosenoylglycerophosphocholine (Delta 11) ,Sn1-Lpc (20:1) [extracellular space] + Phosphate [cytosol]
   Genes: ABCB4 or ABCA1 or ATP8B1 or ATP8B2 or ATP10A

2575. Transport of 1-Stearoylglycerophosphocholine, Vescicular
   1-Stearoylglycerophosphocholine [extracellular space] -> 1-Stearoylglycerophosphocholine [cytosol]

2576. Transport of 1-Stearoylglycerophosphocholine
   ATP [cytosol] + H2O [cytosol] + 1-Stearoylglycerophosphocholine [cytosol] -> ADP [cytosol] + H+ [cytosol] + 1-Stearoylglycerophosphocholine [extracellular space] + Phosphate [cytosol]
   Genes: ABCB4 or ABCA1 or ATP8B1 or ATP8B2 or ATP10A

2577. Transport of 1-Didecanoylglycerophosphoethanolamine (C12:0 Pe), Vescicular
   1-Didecanoylglycerophosphoethanolamine (C12:0 Pe) [extracellular space] -> 1-Didecanoylglycerophosphoethanolamine (C12:0 Pe) [cytosol]

2578. Transport of 1-Didecanoylglycerophosphoethanolamine (C12:0 Pe)
   ATP [cytosol] + H2O [cytosol] + 1-Didecanoylglycerophosphoethanolamine (C12:0 Pe) [cytosol] -> ADP [cytosol] + H+ [cytosol] + 1-Didecanoylglycerophosphoethanolamine (C12:0 Pe) [extracellular space] + Phosphate [cytosol]
   Genes: ATP11A or ATP11C

2579. Transport of 1-Pentadecanoylglycerophosphoethanolamine (C15:0 Pe), Vescicular
   1-Pentadecanoylglycerophosphoethanolamine (C15:0 Pe) [extracellular space] -> 1-Pentadecanoylglycerophosphoethanolamine (C15:0 Pe) [cytosol]

2580. Transport of 1-Pentadecanoylglycerophosphoethanolamine (C15:0 Pe)
   ATP [cytosol] + H2O [cytosol] + 1-Pentadecanoylglycerophosphoethanolamine (C15:0 Pe) [cytosol] -> ADP [cytosol] + H+ [cytosol] + 1-Pentadecanoylglycerophosphoethanolamine (C15:0 Pe) [extracellular space] + Phosphate [cytosol]
   Genes: ATP11A or ATP11C

2581. Transport of 1-Docosahexenoylglyceroethanolamine (Delta 4, 7, 10, 13, 16, 19), Lpe (22:6), Vescicular
   1-Docosahexenoylglyceroethanolamine (Delta 4, 7, 10, 13, 16, 19), Lpe (22:6) [extracellular space] -> 1-Docosahexenoylglyceroethanolamine (Delta 4, 7, 10, 13, 16, 19), Lpe (22:6) [cytosol]

2582. Transport of 1-Docosahexenoylglyceroethanolamine (Delta 4, 7, 10, 13, 16, 19), Lpe (22:6)
   ATP [cytosol] + H2O [cytosol] + 1-Docosahexenoylglyceroethanolamine (Delta 4, 7, 10, 13, 16, 19), Lpe (22:6) [cytosol] -> ADP [cytosol] + H+ [cytosol] + 1-Docosahexenoylglyceroethanolamine (Delta 4, 7, 10, 13, 16, 19), Lpe (22:6) [extracellular space] + Phosphate [cytosol]
   Genes: ATP11A or ATP11C

2583. Transport of 1-Palmitoylglycerophosphoethanolamine, Vescicular
   1-Palmitoylglycerophosphoethanolamine [extracellular space] -> 1-Palmitoylglycerophosphoethanolamine [cytosol]

2584. Transport of 1-Palmitoylglycerophosphoethanolamine
   ATP [cytosol] + H2O [cytosol] + 1-Palmitoylglycerophosphoethanolamine [cytosol] -> ADP [cytosol] + H+ [cytosol] + 1-Palmitoylglycerophosphoethanolamine [extracellular space] + Phosphate [cytosol]
   Genes: ATP11A or ATP11C

2585. HMR 0215
   ATP [cytosol] + H2O [cytosol] + Pentadecanoate C150 [cytosol] -> ADP [cytosol] + H+ [cytosol] + Phosphate [cytosol] + Pentadecanoate C150 [extracellular space]
   Genes: ABCA1

2586. Fatty acid transport via diffusion
   Pentadecanoate C150 [extracellular space] <-> Pentadecanoate C150 [cytosol]

2587. HMR 0371
   ATP [cytosol] + H2O [cytosol] + Tetracosapentaenoic acid, n-3 [cytosol] -> ADP [cytosol] + H+ [cytosol] + Phosphate [cytosol] + Tetracosapentaenoic acid, n-3 [extracellular space]
   Genes: ABCA1

2588. Fatty acid transport via diffusion
   Tetracosapentaenoic acid, n-3 [extracellular space] <-> Tetracosapentaenoic acid, n-3 [cytosol]

2589. HMR 0423
   ATP [cytosol] + H2O [cytosol] + Tetracosapentaenoic acid, n-6 [cytosol] -> ADP [cytosol] + H+ [cytosol] + Phosphate [cytosol] + Tetracosapentaenoic acid, n-6 [extracellular space]
   Genes: ABCA1

2590. Fatty acid transport via diffusion
   Tetracosapentaenoic acid, n-6 [extracellular space] <-> Tetracosapentaenoic acid, n-6 [cytosol]

2591. 3-amino-isobutyrate transport
   L-3-Amino-isobutanoate [cytosol] -> L-3-Amino-isobutanoate [extracellular space]

2592. 3-Amino-Isobutyrate Transport, Proton Symport
   L-3-Amino-isobutanoate [extracellular space] + H+ [extracellular space] <-> L-3-Amino-isobutanoate [cytosol] + H+ [cytosol]

2593. 3-Amino-Isobutyrate Transport, Sodium Symport
   L-3-Amino-isobutanoate [extracellular space] + 2 Sodium [extracellular space] <-> L-3-Amino-isobutanoate [cytosol] + 2 Sodium [cytosol]

2594. HMR 9581
   Guanidine [cytosol] <-> Guanidine [extracellular space]
   Genes: SLC22A3 or SLC22A1

2595. HMR 9582
   Guanidine [extracellular space] + H+ [extracellular space] -> Guanidine [cytosol] + H+ [cytosol]
   Genes: SLC47A1 or SLC47A2

2596. HMR 9612
   Sodium [extracellular space] + Serotonin [extracellular space] -> Sodium [cytosol] + Serotonin [cytosol]

2597. Hyocholic acid transport via sodium cotransport
   Hyocholic acid; gamma-Muricholate [extracellular space] + 2 Sodium [extracellular space] -> Hyocholic acid; gamma-Muricholate [cytosol] + 2 Sodium [cytosol]
   Genes: SLC10A1 or SLC10A2

2598. Hyocholic acid ABC bile acid transporter
   ATP [cytosol] + H2O [cytosol] + Hyocholic acid; gamma-Muricholate [cytosol] -> ADP [cytosol] + H+ [cytosol] + Hyocholic acid; gamma-Muricholate [extracellular space] + Phosphate [cytosol]
   Genes: ABCC3 or ABCB11 or ABCC3 or ABCC3 or ABCC2

2599. Bile salt transport (hyocholic acid)
   Hyocholic acid; gamma-Muricholate [cytosol] <-> Hyocholic acid; gamma-Muricholate [endoplasmic reticulum]

2600. Adrenaline Secretion via Secretory Vesicle (ATP Driven)
   Adrenaline [cytosol] + ATP [cytosol] + H2O [cytosol] -> ADP [cytosol] + Adrenaline [extracellular space] + H+ [cytosol] + Phosphate [cytosol]
   Genes: SLC18A1 or SLC18A2

2601. Adrenaline (epinephrine) transport, uniport
   Adrenaline [extracellular space] <-> Adrenaline [cytosol]

2602. Transport of Glycylproline by the apical PEPT1 amino acid transporters across the brush border cells of the enterocytes of the intestine and renal cells
   Glycylproline [extracellular space] + H+ [extracellular space] -> Glycylproline [cytosol] + H+ [cytosol]
   Genes: SLC15A1

2603. Transport of Glycylproline
   Glycylproline [cytosol] <-> Glycylproline [extracellular space]

2604. Transport of 6Z,9Z-Octadecadienoylcarnitine
   Linoelaidyl carnitine [cytosol] + Sodium [cytosol] -> Linoelaidyl carnitine [extracellular space] + Sodium [extracellular space]
   Genes: SLC22A5

2605. Transport of 6Z,9Z-Octadecadienoylcarnitine
   Linoelaidyl carnitine [extracellular space] <-> Linoelaidyl carnitine [cytosol]

2606. Transport of Palmitoleoyl-Carnitine
   Hexadecenoyl carnitine [cytosol] + Sodium [cytosol] -> Hexadecenoyl carnitine [extracellular space] + Sodium [extracellular space]
   Genes: SLC22A5

2607. Transport of Palmitoleoyl-Carnitine
   Hexadecenoyl carnitine [extracellular space] <-> Hexadecenoyl carnitine [cytosol]

2608. Transport of Prolylglycine by the apical PEPT1 amino acid transporters across the brush border cells of the enterocytes of the intestine and renal cells
   H+ [extracellular space] + L-Prolinylglycine [extracellular space] -> H+ [cytosol] + L-Prolinylglycine [cytosol]
   Genes: SLC15A1

2609. Transport of Prolylglycine
   L-Prolinylglycine [cytosol] <-> L-Prolinylglycine [extracellular space]

2610. Transport of 14, 15-EET, Active Transport
   14,15-EET [cytosol] + ATP [cytosol] + H2O [cytosol] -> 14,15-EET [extracellular space] + ADP [cytosol] + H+ [cytosol] + Phosphate [cytosol]

2611. Transport of 14, 15-EET, Diffusion
   14,15-EET [extracellular space] -> 14,15-EET [cytosol]

2612. Transport of 15-Hydroxy- (8Z, 11Z, 13E)-Eicosatrienoate, Active Transport
   15-hydroxy-(8Z,11Z,13E)-eicosatrienoate [cytosol] + ATP [cytosol] + H2O [cytosol] -> 15-hydroxy-(8Z,11Z,13E)-eicosatrienoate [extracellular space] + ADP [cytosol] + H+ [cytosol] + Phosphate [cytosol]

2613. Transport of 15-Hydroxy- (8Z, 11Z, 13E)-Eicosatrienoate, Active
   15-hydroxy-(8Z,11Z,13E)-eicosatrienoate [extracellular space] + ATP [cytosol] + H2O [cytosol] -> 15-hydroxy-(8Z,11Z,13E)-eicosatrienoate [cytosol] + ADP [cytosol] + H+ [cytosol] + Phosphate [cytosol]
   Genes: SLC27A1 or SLC27A2 or SLC27A3 or SLC27A4 or SLC27A5 or SLC27A6

2614. Transport of 15(S)-HEPE, Active Transport
   15(S)-HEPE [cytosol] + ATP [cytosol] + H2O [cytosol] -> 15(S)-HEPE [extracellular space] + ADP [cytosol] + H+ [cytosol] + Phosphate [cytosol]

2615. Transport of 15(S)-HEPE, Diffusion
   15(S)-HEPE [extracellular space] -> 15(S)-HEPE [cytosol]

2616. Transport of Metanephrine
   Metanephrine [extracellular space] <-> Metanephrine [cytosol]

2617. Metanephrine secretion via secretory vesicle (ATP driven)
   ATP [cytosol] + H2O [cytosol] + Metanephrine [cytosol] -> ADP [cytosol] + H+ [cytosol] + Metanephrine [extracellular space] + Phosphate [cytosol]

2618. Transport of 1-Arachidonoyl-Glycero-3-Phosphocholine
   ATP [cytosol] + H2O [cytosol] + 1-Arachidonoyl-Glycero-3-Phosphocholine [cytosol] -> ADP [cytosol] + H+ [cytosol] + 1-Arachidonoyl-Glycero-3-Phosphocholine [extracellular space] + Phosphate [cytosol]
   Genes: ABCB4 or ABCA1 or ATP8B1 or ATP8B2 or ATP10A

2619. Transport of 1-Arachidonoyl-Glycero-3-Phosphocholine, Vescicular
   1-Arachidonoyl-Glycero-3-Phosphocholine [extracellular space] -> 1-Arachidonoyl-Glycero-3-Phosphocholine [cytosol]

2620. Transport of 1-Myristoylglycerophosphocholine
   ATP [cytosol] + H2O [cytosol] + 1-Myristoylglycerophosphocholine [cytosol] -> ADP [cytosol] + H+ [cytosol] + 1-Myristoylglycerophosphocholine [extracellular space] + Phosphate [cytosol]
   Genes: ABCB4 or ABCA1 or ATP8B1 or ATP8B2 or ATP10A

2621. Transport of 1-Myristoylglycerophosphocholine, Vescicular
   1-Myristoylglycerophosphocholine [extracellular space] -> 1-Myristoylglycerophosphocholine [cytosol]

2622. Transport of 1-NoNADecanoylglycerophosphocholine, Sn1-Lpc (19:0)
   ATP [cytosol] + H2O [cytosol] + 1-Nonadecanoylglycerophosphocholine, Sn1-Lpc (19:0) [cytosol] -> ADP [cytosol] + H+ [cytosol] + 1-Nonadecanoylglycerophosphocholine, Sn1-Lpc (19:0) [extracellular space] + Phosphate [cytosol]
   Genes: ABCB4 or ABCA1 or ATP8B1 or ATP8B2 or ATP10A

2623. Transport of 1-NoNADecanoylglycerophosphocholine, Sn1-Lpc (19:0), Vescicular
   1-Nonadecanoylglycerophosphocholine, Sn1-Lpc (19:0) [extracellular space] -> 1-Nonadecanoylglycerophosphocholine, Sn1-Lpc (19:0) [cytosol]

2624. Transport of 1-Eicosatetraenoylglycerophosphocholine (Delta 8, 11, 14, 17), Sn1-Lpc (20:4)
   ATP [cytosol] + H2O [cytosol] + 1-Eicosatetraenoylglycerophosphocholine (Delta 8, 11, 14, 17), Sn1-Lpc (20:4) [cytosol] -> ADP [cytosol] + H+ [cytosol] + 1-Eicosatetraenoylglycerophosphocholine (Delta 8, 11, 14, 17), Sn1-Lpc (20:4) [extracellular space] + Phosphate [cytosol]
   Genes: ABCB4 or ABCA1 or ATP8B1 or ATP8B2 or ATP10A

2625. Transport of 1-Eicosatetraenoylglycerophosphocholine (Delta 8, 11, 14, 17), Sn1-Lpc (20:4), Vescicular
   1-Eicosatetraenoylglycerophosphocholine (Delta 8, 11, 14, 17), Sn1-Lpc (20:4) [extracellular space] -> 1-Eicosatetraenoylglycerophosphocholine (Delta 8, 11, 14, 17), Sn1-Lpc (20:4) [cytosol]

2626. Transport of 1-Eicosapentenoylglycerophosphocholine (Delta 5, 8, 11, 14, 17), Sn1-Lpc (20:5)
   ATP [cytosol] + H2O [cytosol] + 1-Eicosapentenoylglycerophosphocholine (Delta 5, 8, 11, 14, 17), Sn1-Lpc (20:5) [cytosol] -> ADP [cytosol] + H+ [cytosol] + 1-Eicosapentenoylglycerophosphocholine (Delta 5, 8, 11, 14, 17), Sn1-Lpc (20:5) [extracellular space] + Phosphate [cytosol]
   Genes: ABCB4 or ABCA1 or ATP8B1 or ATP8B2 or ATP10A

2627. Transport of 1-Eicosapentenoylglycerophosphocholine (Delta 5, 8, 11, 14, 17), Sn1-Lpc (20:5), Vescicular
   1-Eicosapentenoylglycerophosphocholine (Delta 5, 8, 11, 14, 17), Sn1-Lpc (20:5) [extracellular space] -> 1-Eicosapentenoylglycerophosphocholine (Delta 5, 8, 11, 14, 17), Sn1-Lpc (20:5) [cytosol]

2628. Transport of 1-Lignocericylglycerophosphocholine (24:0), Lysopc A C24
   ATP [cytosol] + H2O [cytosol] + 1-Lignocericylglycerophosphocholine (24:0), Lysopc A C24 [cytosol] -> ADP [cytosol] + H+ [cytosol] + 1-Lignocericylglycerophosphocholine (24:0), Lysopc A C24 [extracellular space] + Phosphate [cytosol]
   Genes: ABCB4 or ABCA1 or ATP8B1 or ATP8B2 or ATP10A

2629. Transport of 1-Lignocericylglycerophosphocholine (24:0), Lysopc A C24, Vescicular
   1-Lignocericylglycerophosphocholine (24:0), Lysopc A C24 [extracellular space] -> 1-Lignocericylglycerophosphocholine (24:0), Lysopc A C24 [cytosol]

2630. Transport of 1-Tridecanoylglycerophosphoethanolamine (C13:0 Pe)
   ATP [cytosol] + H2O [cytosol] + 1-Tridecanoylglycerophosphoethanolamine (C13:0 Pe) [cytosol] -> ADP [cytosol] + H+ [cytosol] + 1-Tridecanoylglycerophosphoethanolamine (C13:0 Pe) [extracellular space] + Phosphate [cytosol]
   Genes: ATP11A or ATP11C

2631. Transport of 1-Tridecanoylglycerophosphoethanolamine (C13:0 Pe), Vescicular
   1-Tridecanoylglycerophosphoethanolamine (C13:0 Pe) [extracellular space] -> 1-Tridecanoylglycerophosphoethanolamine (C13:0 Pe) [cytosol]

2632. Transport of 1-Dihomo-Linolenoylglycerophosphoethanolamine (20:3, Delta 8, 11, 14)
   ATP [cytosol] + H2O [cytosol] + 1-Dihomo-Linolenoylglycerophosphoethanolamine (20:3, Delta 8, 11, 14) [cytosol] -> ADP [cytosol] + H+ [cytosol] + 1-Dihomo-Linolenoylglycerophosphoethanolamine (20:3, Delta 8, 11, 14) [extracellular space] + Phosphate [cytosol]
   Genes: ATP11A or ATP11C

2633. Transport of 1-Dihomo-Linolenoylglycerophosphoethanolamine (20:3, Delta 8, 11, 14), Vescicular
   1-Dihomo-Linolenoylglycerophosphoethanolamine (20:3, Delta 8, 11, 14) [extracellular space] -> 1-Dihomo-Linolenoylglycerophosphoethanolamine (20:3, Delta 8, 11, 14) [cytosol]

2634. Transport of 1-Oleoylglycerophosphoethanolamine (Delta 9)
   ATP [cytosol] + H2O [cytosol] + 1-Oleoylglycerophosphoethanolamine (Delta 9) [cytosol] -> ADP [cytosol] + H+ [cytosol] + 1-Oleoylglycerophosphoethanolamine (Delta 9) [extracellular space] + Phosphate [cytosol]
   Genes: ATP11A or ATP11C

2635. Transport of 1-Oleoylglycerophosphoethanolamine (Delta 9), Vescicular
   1-Oleoylglycerophosphoethanolamine (Delta 9) [extracellular space] -> 1-Oleoylglycerophosphoethanolamine (Delta 9) [cytosol]

2636. Transport via Proton Antiport (Ammonium Transporter Rh Type C Or Type B) into Extracellular Space
   H+ [cytosol] + Methylamine [extracellular space] <-> H+ [extracellular space] + Methylamine [cytosol]
   Genes: RHBG or RHCG

2637. Facilitated Diffusion via Aquaporin into Extracellular Space
   Methylamine [cytosol] <-> Methylamine [extracellular space]
   Genes: AQP8

2638. Uptake via Octn2 Transporter into Extracellular Space
   Trans-Hexadec-2-enoyl carnitine [extracellular space] + Sodium [extracellular space] -> Trans-Hexadec-2-enoyl carnitine [cytosol] + Sodium [cytosol]
   Genes: SLC22A5 or SLC1A5

2639. Passive Diffusion into Extracellular Space
   Trans-Hexadec-2-enoyl carnitine [cytosol] <-> Trans-Hexadec-2-enoyl carnitine [extracellular space]

2640. HMR 0261
   ATP [cytosol] + H2O [cytosol] + Vaccenic acid [cytosol] -> ADP [cytosol] + H+ [cytosol] + Phosphate [cytosol] + Vaccenic acid [extracellular space]
   Genes: ABCA1

2641. Fatty acid transport via diffusion
   Vaccenic acid [extracellular space] <-> Vaccenic acid [cytosol]

2642. HMR 0419
   ATP [cytosol] + H2O [cytosol] + Tetracosatetraenoic acid n-6 [cytosol] -> ADP [cytosol] + H+ [cytosol] + Phosphate [cytosol] + Tetracosatetraenoic acid n-6 [extracellular space]
   Genes: ABCA1

2643. Fatty acid transport via diffusion
   Tetracosatetraenoic acid n-6 [extracellular space] <-> Tetracosatetraenoic acid n-6 [cytosol]

2644. Isocholic acid ABC bile acid transporter
   ATP [cytosol] + H2O [cytosol] + Isochenodeoxycholic acid; 3beta,7alpha,12alpha-Trihydroxy-5beta-cholanic acid [cytosol] -> ADP [cytosol] + H+ [cytosol] + Isochenodeoxycholic acid; 3beta,7alpha,12alpha-Trihydroxy-5beta-cholanic acid [extracellular space] + Phosphate [cytosol]
   Genes: ABCC3 or ABCB11 or ABCC3 or ABCC3 or ABCC2 or ABCC4

2645. Isocholic acid transport via sodium cotransport
   Isochenodeoxycholic acid; 3beta,7alpha,12alpha-Trihydroxy-5beta-cholanic acid [extracellular space] + 2 Sodium [extracellular space] -> Isochenodeoxycholic acid; 3beta,7alpha,12alpha-Trihydroxy-5beta-cholanic acid [cytosol] + 2 Sodium [cytosol]
   Genes: SLC10A1 or SLC10A2

2646. HMR 9583
   Metformin [cytosol] <-> Metformin [extracellular space]
   Genes: SLC22A2 or SLC22A1

2647. HMR 9584
   Metformin [extracellular space] + H+ [extracellular space] -> Metformin [cytosol] + H+ [cytosol]
   Genes: SLC47A1 or SLC47A2

2648. HMR 9615
   Sodium [extracellular space] + Norepinephrine [extracellular space] -> Sodium [cytosol] + Norepinephrine [cytosol]
   Genes: SLC6A2 or SLC6A3

2649. NRPPHRt4 LPAREN 2 RPAREN r
   2 Sodium [extracellular space] + Norepinephrine [extracellular space] <-> 2 Sodium [cytosol] + Norepinephrine [cytosol]
   Genes: SLC6A2 or SLC6A3

2650. Norepinephrine uniport
   Norepinephrine [extracellular space] <-> Norepinephrine [cytosol]
   Genes: SLC22A3 or SLC22A2 or SLC22A2 or SLC22A1

2651. Secretion of Noradrenaline  via Secretory Vesicle (ATP Driven)
   ATP [cytosol] + H2O [cytosol] + Norepinephrine [cytosol] -> ADP [cytosol] + H+ [cytosol] + Norepinephrine [extracellular space] + Phosphate [cytosol]
   Genes: SLC18A1 or SLC18A2